One subsystem of Salb-GEM, a genome-scale metabolic model of Streptomyces albus J1074: 1 reaction and 4 genes.
The model file names no subsystems; reactions are grouped by the subsystem or pathway that their identifiers have in BiGG, VMH, KEGG or MetaCyc, so a group may be only a fragment of its pathway.

- dihydrolipoamide + NAD+ <-> H+ + lipoamide + NADH in the cytoplasm. Dihydrolipoamide dehydrogenase (EC 1.8.1.4), encoded by XNR_0677 or XNR_4014 or XNR_4702 or XNR_5676. Included by getModelFromHomology

Genes: XNR_0677, XNR_4014, XNR_4702, XNR_5676

Subsystem: Glycolysis / Gluconeogenesis;Alanine and aspartate metabolism;Glycine, serine and threonine metabolism